Organism: Escherichia coli K-12 MG1655
EC: 2.7.1.-
General function: phosphotransferase activity, alcohol group as acceptor

Gene Ontology:
Function: kinase activity; phosphotransferase activity, alcohol group as acceptor

Protein: Uncharacterized sugar kinase YeiI (yeiI, b2160, UniProt P33020)